Regulated entity: LASP1
Type: protein
Organism: Homo sapiens
Identifier: Q14847
Protein name: LIM and SH3 domain protein 1

Curated causal relations that act on it:
- ABL1 (Tyrosine-protein kinase ABL1) up-regulates LASP1 by phosphorylation at Tyr171 (IPTSAPVyQQPQQQP).
  Evidence (PMID 15138294; Homo sapiens, breast cancer cell): C-abl activation by apoptotic agents specifically promotes phosphorylation of lasp-1 at tyrosine 171, which is associated with the loss of lasp-1 localization to focal adhesions and induction of cell death. Thus, lasp-1 is a dynamic focal adhesion protein necessary for cell migration and survival in response to growth factors and ecm proteins.
- PRKACA (cAMP-dependent protein kinase catalytic subunit alpha) up-regulates the activity of LASP1 by phosphorylation at Ser99 (KNKGKGFsVVADTPE).
  Evidence (PMID 12432067; in vitro): Lasp-1 binds to non-muscle filamentous (F) actin in vitro in a phosphorylation-dependent manner. Phosphorylation of recombinant lasp-1 with recombinant PKA increased the Kd and decreased the Bmax for lasp-1 binding to F-actin. PKA-dependent phosphorylation sites in rabbit lasp-1 to S99 and S146
- SRC (Proto-oncogene tyrosine-protein kinase Src) up-regulates the activity of LASP1 by phosphorylation at Tyr171 (IPTSAPVyQQPQQQP).
  Evidence (PMID 19718473; Homo sapiens, blood platelet): Integrin-dependent translocation of LASP-1 to the cytoskeleton of activated platelets correlates with LASP-1 phosphorylation at tyrosine 171 by Src-kinase
- PRKACA (cAMP-dependent protein kinase catalytic subunit alpha) down-regulates the activity of LASP1 by phosphorylation at Ser146 (MEPERRDsQDGSSYR).
  Evidence (PMID 12432067; in vitro): Lasp-1 binds to non-muscle filamentous (F) actin in vitro in a phosphorylation-dependent manner. Phosphorylation of recombinant lasp-1 with recombinant PKA increased the Kd and decreased the Bmax for lasp-1 binding to F-actin. PKA-dependent phosphorylation sites in rabbit lasp-1 to S99 and S146
  Evidence (PMID 12571245; Homo sapiens): Actin binding of human lim and sh3 protein is regulated by cgmp- and camp-dependent protein kinase phosphorylation on serine 146. Phosphorylation of lasp at ser-146 leads to a redistribution of the actin-bound protein from the tips of the cell membrane to the cytosol, accompanied with a reduced cell migration
  Evidence (PMID 22665060; Homo sapiens): Phosphorylation of lasp-1 by pka at serine 146 induces translocation of the lasp-1/zo-2 complex from the cytoplasm to the nucleus. Interaction occurs within the carboxyterminal proline-rich motif of zo-2 and the sh3 domain in lasp-1.
- PRKCB (Protein kinase C beta type) down-regulates the activity of LASP1 by phosphorylation at Ser146 (MEPERRDsQDGSSYR).
  Evidence (PMID 12571245; Homo sapiens): Actin binding of human lim and sh3 protein is regulated by cgmp- and camp-dependent protein kinase phosphorylation on serine 146. Phosphorylation of lasp at ser-146 leads to a redistribution of the actin-bound protein from the tips of the cell membrane to the cytosol, accompanied with a reduced cell migration
- PRKG1 (cGMP-dependent protein kinase 1) down-regulates the activity of LASP1 by phosphorylation at Ser146 (MEPERRDsQDGSSYR).
  Evidence (PMID 12571245; Homo sapiens): Studies with human lasp mutants identified serine 146 as a specific phosphorylation site for cgk and cak in vivo. Lasp is an actin-binding protein, and the phospho-lasp-mimicking mutant s146d showed reduced binding affinity for f-actin in cosedimentation experiments.
- BCR-ABL (fusion protein) acts, with unknown effect, on LASP1 by phosphorylation at Tyr171 (IPTSAPVyQQPQQQP).
  Evidence (PMID 24913448; Homo sapiens, K-562 cell; phosphorylation blocks localization at focal adhesion sites and induces binding to CRLK): LASP1 is a novel BCR-ABL substrate and a phosphorylation-dependent binding partner of CRKL in chronic myeloid leukemia We demonstrate that LASP1 is specifically phosphorylated by BCR-ABL at tyrosine-171 in CML patients
- PRKG2 (cGMP-dependent protein kinase 2) acts, with unknown effect, on LASP1 by phosphorylation at Ser146 (MEPERRDsQDGSSYR).
  Evidence (PMID 12571245; Homo sapiens): Recombinant human LASP was phosphorylated by cGMP- and cAMP-dependent protein kinase (cAK) in vitro. Cotransfection of PtK-2 cells with LASP and cGK confirmed phosphorylation of LASP in vivo. Studies with human LASP mutants identified serine 146 as a specific phosphorylation site for cGK and cAK in vivo. LASP is an actin-binding protein, and the phospho-LASP-mimicking mutant S146D showed reduced binding affinity for F-actin in cosedimentation experiments.